tRNA (guanine10-N2)-methyltransferase
EC 2.1.1.214
Class: Transferases > Transferring one-carbon groups > Methyltransferases
Systematic name: S-adenosyl-L-methionine:tRNA (guanine10-N2)-methyltransferase
Also called: (m2G10) methyltransferase; Trm11-Trm112 complex

[Reaction]
S-adenosyl-L-methionine + guanine10 in tRNA = S-adenosyl-L-homocysteine + N2-methylguanine10 in tRNA

[Substrates]
S-adenosyl-L-methionine; guanine10 in tRNA

[Products]
S-adenosyl-L-homocysteine; N2-methylguanine10 in tRNA

[Comment]
In contrast to the archaeal enzyme tRNA (guanine10-N2)-dimethyltransferase (EC 2.1.1.213), tRNA (guanine10-N2)-methyltransferase from yeast does not catalyse the methylation from N2-methylguanine10 to N2-dimethylguanine10 in tRNA.

[Orthologs]
tRNA (guanine10-N2)-methyltransferase (TRM11, TRMT11, K15430): human TRMT11; budding yeast TRM11; Arabidopsis TRM11

[History]
EC 2.1.1.214 created 2011 (EC 2.1.1.32 created 1972, part transferred 2011 to EC 2.1.1.214)

[References]
Purushothaman SK et al. Trm11p and Trm112p are both required for the formation of 2-methylguanosine at position 10 in yeast tRNA. Mol Cell Biol 25:4359-70 (2005) PMID:15899842
